Organism: Rickettsia prowazekii (strain Madrid E)

Sub-pathway: L-leucine from 3-methyl-2-oxobutanoate
Step 4 of 4: Probable branched-chain-amino-acid aminotransferase, gene ilvE (RP428), UniProt O05970, EC 2.6.1.42
  L-leucine + 2-oxoglutarate = 4-methyl-2-oxopentanoate + L-glutamate [RHEA:18321]
  L-isoleucine + 2-oxoglutarate = (S)-3-methyl-2-oxopentanoate + L-glutamate [RHEA:24801]
  L-valine + 2-oxoglutarate = 3-methyl-2-oxobutanoate + L-glutamate [RHEA:24813]
  Cofactors: pyridoxal 5'-phosphate
  Function: Acts on leucine, isoleucine and valine.

Pathway: L-leucine biosynthesis (amino-acid biosynthesis) in Rickettsia prowazekii (strain Madrid E).
